GNB3
Type: protein
Organism: Homo sapiens
Identifier: P16520
Protein name: Guanine nucleotide-binding protein G(I)/G(S)/G(T) subunit beta-3

Curated causal relations that act on it:
FZD3 (Frizzled-3) up-regulates GNB3 by binding.
  Evidence (PMID 17251915; Homo sapiens): In the non-canonical wnt pathway, frizzled uses galfaq or galfai and gbetagamma dimers to activate phospholipase c (plc), resulting in protein kinase c (pkc) activation and calcium mobilization that regulates the transcription factor nfat, and frizzled also signals through the small gtpases rho and rac to c-jun n-terminal kinase (jnk), which activates the ap1 transcription factor.

PTGER3 (Prostaglandin E2 receptor EP3 subtype) up-regulates GNB3 by binding.
  Evidence (PMID 12038972; Homo sapiens): Ep3 receptor signals are primarily involved in adenylyl cyclase via g(i) activation, and in ca(2+)-mobilization through g(beta)(gamma) from g(i)

SMO (Protein smoothened) up-regulates GNB3 by binding.
  Evidence (PMID 16885213; Homo sapiens): Consistent with its predicted topology, smo couples to a specific family of inhibitory g protein (gis) to regulate hh signaling as pka suppresses the activity of gli, smo might use the stimulation of pi3k by galfai and gbetagamma subu- nits to block pka in cells that have high levels of camp
  Evidence (PMID 23074268; Homo sapiens): Consistent with its predicted topology, smo couples to a specific family of inhibitory g protein (gis) to regulate hh signaling as pka suppresses the activity of gli, smo might use the stimulation of pi3k by galfai and gbetagamma subu- nits to block pka in cells that have high levels of camp
  Evidence (PMID 17251915; Homo sapiens): Consistent with its predicted topology, smo couples to a specific family of inhibitory g protein (gis) to regulate hh signaling as pka suppresses the activity of gli, smo might use the stimulation of pi3k by galfai and gbetagamma subu- nits to block pka in cells that have high levels of camp

lysophosphatidic acids (small molecule) up-regulates GNB3 by chemical activation.
  Evidence (PMID 17251915; Homo sapiens): Lpa through galfai and gbetagamma subunits also activates phosphatidylinositol 3-kinase (pi3k), which results in the stimulation of the akt survival pathway and increased protein translation by the activation of the mammalian target of rapamycin (mtor) pathway.